Fabp1, Scp2 mouse PMID:27381048
Organism: Mus musculus
Type: Gene Ontology causal activity model
Gene products: Fabp1, Scp2

Activities in causal order:
1. activity of Fabp1 [direct assay: PMID 27381048]
   is causally upstream of or within step 2 (cholesterol efflux) [direct assay: PMID 27381048]
2. cholesterol efflux
   occurs in: hepatocyte [PMID 27381048]
   results in transport to from or in: bile [PMID 27381048]
3. activity of Scp2 [direct assay: PMID 27381048]
   is causally upstream of or within step 4 (cholesterol efflux) [direct assay: PMID 27381048]
4. cholesterol efflux
   occurs in: hepatocyte [PMID 27381048]
   results in transport to from or in: bile [PMID 27381048]
5. activity of Fabp1 [direct assay: PMID 27381048]
   is causally upstream of or within step 6 (cholesterol ester hydrolysis involved in cholesterol transport) [direct assay: PMID 27381048]
6. cholesterol ester hydrolysis involved in cholesterol transport
   occurs in: hepatocyte [PMID 27381048]
7. activity of Scp2 [direct assay: PMID 27381048]
   is causally upstream of or within step 8 (cholesterol ester hydrolysis involved in cholesterol transport) [direct assay: PMID 27381048]
8. cholesterol ester hydrolysis involved in cholesterol transport
   occurs in: hepatocyte [PMID 27381048]
Other statements:
- Scp2
- bile
- cholesterol efflux
- hepatocyte
- molecular_function